Wall teichoic acid biosynthesis in Lacticaseibacillus casei BL23
Subsystem of Koduru2022 - Lactobacillus casei BL23 (BioModels MODEL2210190002), a genome-scale metabolic model of Lacticaseibacillus casei BL23. It holds 3 reactions and 6 genes.

1. D-Alanine ribitol teichoic acid ligase
   teichoic acid containing ribitol-P + 25 D-Alanine + 25 ATP => ribitol teichoic acid (n=25) with D-Ala substitutions + 25 ADP + 25 Phosphate  (cytoplasm)
   Genes: (COBRAProtein160 and COBRAProtein161 and COBRAProtein162 and COBRAProtein163) or (COBRAProtein160 and COBRAProtein161 and COBRAProtein163) Closed in the default model.

2. Glucose ribitol teichoic acid ligase
   teichoic acid containing ribitol-P + 25 UDPglucose => ribitol teichoic acid (n=25) with glucose substitutions + 25 H+ + 25 UDP  (cytoplasm)
   Genes: COBRAProtein303

3. ribitol-5-phosphate 2-dehydrogenase (NADP)
   Nicotinamide adenine dinucleotide phosphate + D-Ribitol 5-phosphate <=> H+ + Nicotinamide adenine dinucleotide phosphate - reduced + D-Ribulose 5-phosphate  (cytoplasm)
   Genes: COBRAProtein679